L-Ara4N (4-Amino-4-deoxy-L-arabinose) modification of lipid A (SMP0002065, PW002052)

Organism: Escherichia coli
Category: Metabolite Pathway / Metabolic

Summary:
UDP-glucuronic acid compound undergoes a NAD dependent reaction through a bifunctional polymyxin resistance protein to produce UDP-Beta-L-threo-pentapyranos-4-ulose. This compound then reacts with L-glutamic acid through a UDP-4-amino-4-deoxy-L-arabinose--oxoglutarate aminotransferase to produce an oxoglutaric acid and UDP-4-amino-4-deoxy-beta-L-arabinopyranose The latter compound interacts with a N10-formyl-tetrahydrofolate through a bifunctional polymyxin resistance protein ArnA, resulting in a tetrahydrofolate, a hydrogen ion and a UDP-4-deoxy-4-formamido-beta-L-arabinopyranose, which in turn reacts with a product of the methylerythritol phosphate and polysoprenoid biosynthesis pathway, di-trans,octa-cis-undecaprenyl phosphate to produce a 4-deoxy-4-formamido-alpha-L-arabinopyranosyl ditrans, octacis-undecaprenyl phosphate. The compound 4-deoxy-4-formamido-alpha-L-arabinopyranosyl ditrans, octacis-undecaprenyl phosphate hypothetically reacts with water and results in the release of a formic acid and 4-amino-4-deoxy-α-L-arabinopyranosyl ditrans,octacis-undecaprenyl phosphate which in turn reacts with a KDO2-lipid A through a 4-amino-4-deoxy-L-arabinose transferase resulting in the release of a di-trans,octa-cis-undecaprenyl phosphate and a L-Ara4N-modified KDO2-Lipid A

Proteins:
Undecaprenyl-phosphate 4-deoxy-4-formamido-L-arabinose transferase (arnC, P77757); Undecaprenyl phosphate-alpha-4-amino-4-deoxy-L-arabinose arabinosyl transferase (arnT, P76473); Bifunctional polymyxin resistance protein ArnA (arnA, P77398); UDP-4-amino-4-deoxy-L-arabinose--oxoglutarate aminotransferase (arnB, P77690)

Metabolites:
(KDO)2-lipid A; 10-Formyltetrahydrofolate; 4-Amino-4-deoxy-α-L-arabinopyranosyl di-trans,octa-cis-undecaprenyl phosphate; 4-deoxy-4-formamido-α-L-arabinopyranosyl ditrans,octacis-undecaprenyl phosphate; Carbon dioxide; Formic acid; Hydrogen Ion; L-Ara4N-modified KDO2-Lipid A; L-Glutamic acid; NAD; NADH; Oxoglutaric acid; Tetrahydrofolate; UDP; UDP-4-amino-4-deoxy-β-L-arabinopyranose; UDP-4-deoxy-4-formamido-β-L-arabinopyranose; UDP-β-L-threo-pentapyranos-4-ulose; Uridine diphosphate glucuronic acid; Water; di-trans,octa-cis-undecaprenyl diphosphate; di-trans,octa-cis-undecaprenyl phosphate

Steps:
1. NAD + Uridine diphosphate glucuronic acid => NADH + UDP-β-L-threo-pentapyranos-4-ulose + Carbon dioxide; catalyst: UDP-L-Ara4N formyltransferase / UDP-GlcA C-4"-decarboxylase (arnA); EC 2.1.2.13
2. UDP-β-L-threo-pentapyranos-4-ulose + L-Glutamic acid => Oxoglutaric acid + UDP-4-amino-4-deoxy-β-L-arabinopyranose; catalyst: UDP-4-amino-4-deoxy-L-arabinose--oxoglutarate aminotransferase (arnB); EC 2.6.1.87
3. 10-Formyltetrahydrofolate + UDP-4-amino-4-deoxy-β-L-arabinopyranose => Tetrahydrofolate + Hydrogen Ion + UDP-4-deoxy-4-formamido-β-L-arabinopyranose; catalyst: UDP-L-Ara4N formyltransferase / UDP-GlcA C-4"-decarboxylase (arnA); EC 2.1.2.13
4. UDP-4-deoxy-4-formamido-β-L-arabinopyranose + di-trans,octa-cis-undecaprenyl phosphate => UDP + 4-deoxy-4-formamido-α-L-arabinopyranosyl ditrans,octacis-undecaprenyl phosphate; catalyst: Undecaprenyl-phosphate 4-deoxy-4-formamido-L-arabinose transferase (arnC); EC 2.4.2.53
5. 2 Water + 2 4-deoxy-4-formamido-α-L-arabinopyranosyl ditrans,octacis-undecaprenyl phosphate => Formic acid + 4-Amino-4-deoxy-α-L-arabinopyranosyl di-trans,octa-cis-undecaprenyl phosphate
6. (KDO)2-lipid A + 2 4-Amino-4-deoxy-α-L-arabinopyranosyl di-trans,octa-cis-undecaprenyl phosphate => L-Ara4N-modified KDO2-Lipid A + 2 di-trans,octa-cis-undecaprenyl diphosphate; catalyst: Undecaprenyl phosphate-alpha-4-amino-4-deoxy-L-arabinose arabinosyl transferase (arnT); EC 2.4.2.43

References:
PMID 19076233, PMID 16226890, PMID 17686460, PMID 15939024, PMID 9371451, PMID 18467098, PMID 18187325, PMID 10775270, PMID 21114395, PMID 7565089, PMID 19767429, PMID 12045108, PMID 11535605, PMID 11051552, PMID 17928292, PMID 10373459, PMID 11706007, PMID 9205837, PMID 9278503